Target: ISYNA1
Organism: Homo sapiens
Identifier: Q9NPH2
Protein name: Inositol-3-phosphate synthase 1

Regulation collected from pathway and interaction resources:
- MYC (Myc proto-oncogene protein) activates ISYNA1 [SPIKE; PMID 17093053]
- E2F1 (Transcription factor E2F1) induces transcription of ISYNA1 [ExTRI, NTNU.Curated, SIGNOR, TFactS, TRRUST, DoRothEA confidence A; PMID 15464731, 19584537]
- CTNNB1 (Catenin beta-1) represses transcription of ISYNA1 [TFactS; PMID 15592430]
- ESR1 (Estrogen receptor) regulates transcription of ISYNA1 [HTRIdb; PMID 18414489]
- Binding partners, no direction known: PPP2CA [HPRD, SPIKE; PMID 16169070]; TRAF4 [HINT, IntAct; PMID 25910212, 25416956]

Intercellular roles and location: intracellular